Data on one enzyme class from the literature (BRENDA) (part 1 of 10)

Enzyme: EC 3.4.24.23: matrilysin.
Protein in Homo sapiens: expression in COS cells [Quantin 1989, Browner 1995]; studied in [Netzel-Arnett 1993, Zhang 1994, Crabbe 1994, Imai 1995, Marti 1992, Woessner 1995, Mochizuki 2004, Muta 2005, Muta 2004a, Riccioli 2005, Tan 2005, Nemori 2005, Shiomi 2005, Yokoyama 2008, Tsunezumi 2008, Tsunezumi 2009, Liu 2008a, Liu 2008b, Goswami 2009, Wang 2009a, Maruta 2009, Ulmer 2010, Zhao 2009, Leelawat 2009, Hartmann-Petersen 2009]; studied in [Takai 2009, Yue 2009, Thiolloy 2009, Adachi 2009, Williams 2010, Shi 2009, Anand 2009, Ban 2010, Yeh 2010, Achyut 2009, Galewska 2010, Luukkaa 2009, Miyata 2009, Matsuzaki 2010, Szarvas 2010, Ra 2009, Wilson 2009, Fang 2009, Rand 2009, Kaner 2009, Tilakaratne 2009, Zeldich 2010, Kitamura 2009, Scherer 2009, Ansell 2009]; studied in [Souza Freitas 2009, Almendro 2009, Amir 2009, Koskensalo 2010, Oka 2009, Ohtani 2009, Choi 2012, Heinz 2011, Muta 2010, Miyake 2011, Muta 2011, Yamamoto 2010, Rath 2010, Nukuda 2015, Jang 2019]; expression in Escherichia coli [Welch 1995]; expression in Escherichia coli; expression by transfected mouse myeloma cells [Crabbe 1992]; fusion protein of glutathione S-transferase and human promatrilysin [Soler 1995]; human [Bini 1999, Vargo-Gogola 2002, Cha 1997, Windsor 1997, Inouye 2000, Oneda 2000, Oneda 2001, Oneda 2003, Yu 2000, Agnihotri 2001, Cheng 2000]; expression in MCF-7 breast cancer cell. Overexpression of enzyme leads to increased invasion and gelatinase activation [Wang 2006]; recombinant enzyme [Miyamoto 2004, Muta 2004b, Yamamoto 2006]; expression in polarized MDCK cell and HCA-7 and Caco2 colon cancer cell lines [Harrell 2005]; recombinant enzyme, commercial preparation [Bilousova 2006]; patients with ischemic colitis [Salmela 2004]; MMP7 (P09237) [Kawasaki 2007, Remy 2006, Lynch 2007, Miyamoto 2007, Berton 2007, Miyata 2006, Kirimlioglu 2006, Gorodeski 2007, Ganguly 2007, McCaig 2006, Patraki 2008, Liu 2007, Sier 2008, Rome 2007, Szklarczyk 2007, Ito 2007, Ichikawa 2006, Ou 2006, Nishihara 2008, Beeghly-Fadiel 2009, Dunn 2009, Park 2010, Ryu 2009, Samukange 2014, Liu 2013]; MMP7 (P09237) [Keles 2014, Yamamoto 2014, Grindel 2014, Fuksiewicz 2015, Xiao 2016, Ishikawa 2017, Fu 2019, Garalla 2018, Li 2015, Prior 2015]; MMP7 (P09237) (patients with colorectal cancer) [Gershtein 2007]; MMP7 (P09237) (curatively resected colorectal cancer patients) [Martinez-Fernandez 2009]; patients with pT3 rectosigmoid cancer [Dilek 2008]; Brasilian population [Gomes 2009]; Finnish population [Luukkaa 2010]
Protein in Homo sapiens: gene rs11568818 [Yi 2010]; Taiwanese population [Hung 2009]; Egyptian women [Zohny 2009]; MMP7 (P09237) (gene MMP7) [Huang 2014]

References:
[Quantin 1989] Quantin, B.; Murphy, G.; Breathnach, R. Pump-1 cDNA codes for a protein with characteristics similar to those of classical collagenase family members (1989), Biochemistry, 28, 5327-5334.
[Netzel-Arnett 1993] Netzel-Arnett, S.; Sang, Q.X.; Moore, W.G.I.; Navre, M.; Birkedal-Hansen, H.; van Wart, H.E. Comparative sequence specificities of human 72- and 92-kDa gelatinases (type IV collagenases) and PUMP (matrilysin) (1993), Biochemistry, 32, 6427-6432.
[Zhang 1994] Zhang, Z.; Winyard, P.G.; Chidwick, K.; Murphy, G.; Wardell, M.; Carrell, R.W.; Blake, D.R. Proteolysis of human native and oxidised alpha 1-proteinase inhibitor by matrilysin and stromelysin (1994), Biochim. Biophys. Acta, 1199, 224-228.
[Crabbe 1994] Crabbe, T.; Smith, B.; O'Connell, J.; Docherty, A. Human progelatinase A can be activated by matrilysin (1994), FEBS Lett., 345, 14-16.
[Browner 1995] Browner, M.F.; Smith, W.W.; Castelhano, A.L. Matrilysin-inhibitor complexes: common themes among metalloproteases (1995), Biochemistry, 34, 6602-6610.
[Imai 1995] Imai, K.; Yokohama, Y.; Nakanishi, I.; Ohuchi, E.; Fujii, Y.; Nakai, N.; Okada, Y. Matrix metalloproteinase 7 (matrilysin) from human rectal carcinoma cells. Activation of the precursor, interaction with other matrix metalloproteinases and enzymic properties (1995), J. Biol. Chem., 270, 6691-6697.
[Welch 1995] Welch, A.R.; Holman, C.M.; Browner, M.F.; Gehring, M.R.; Kan, C.C.; van Wart, H.E. Purification of human matrilysin produced in Escherichia coli and characterization using a new optimized fluorogenic peptide substrate (1995), Arch. Biochem. Biophys., 324, 59-64.
[Crabbe 1992] Crabbe, T.; Willenbrock, F.; Eaton, D.; Hynds, P.; Carne, A.F.; Murphy, G.; Docherty, A.J.P. Biochemical characterization of matrilysin. Activation conforms to the stepwise mechanisms proposed for other matrix metalloproteinases (1992), Biochemistry, 31, 8500-8507.
[Marti 1992] Marti, H.P.; McNeil, L.; Thomas, G.; Davies, M.; Lovett, D.H. Molecular characterization of a low-molecular-mass matrix metalloproteinase secreted by glomerular mesangial cells as PUMP-1 (1992), Biochem. J., 285, 899-905.
[Soler 1995] Soler, D.; Nomizu, T.; Brown, W.E.; Shibata, Y.; Auld, D.S. Matrilysin: expression, purification, and characterization (1995), J. Protein Chem., 14, 511-520.
[Woessner 1995] Woessner, J.F. Matrilysin (1995), Methods Enzymol., 248, 485-495.
[Bini 1999] Bini, A.; Wu, D.; Schnuer, J.; Kudryk, B.J. Characterization of stromelysin 1 (MMP-3), matrilysin (MMP-7), and membrane type 1 matrix metalloproteinase (MT1-MMP) derived fibrin(ogen) fragments D-dimer and D-like monomer: NH2-terminal sequences of late-stage digest fragments (1999), Biochemistry, 38, 13928-13936.
[Vargo-Gogola 2002] Vargo-Gogola, T.; Crawford, H.C.; Fingleton, B.; Matrisian, L.M. Identification of novel matrix metalloproteinase-7 (matrilysin) cleavage sites in murine and human Fas ligand (2002), Arch. Biochem. Biophys., 408, 155-161.
[Cha 1997] Cha, J.; Auld, D.S. Site-directed mutagenesis of the active site glutamate in human matrilysin: Investigation of its role in catalysis (1997), Biochemistry, 36, 16019-16024.
[Windsor 1997] Windsor, L.J.; Steele, D.L.; LeBlanc, S.B.; Taylor, K.B. Catalytic domain comparisons of human fibroblast-type collagenase, stromelysin-1, and matrilysin (1997), Biochim. Biophys. Acta, 1334, 261-272.
[Inouye 2000] Inouye, K.; Tanaka, H.; Oneda, H. States of tryptophyl residues and stability of recombinant human matrix metalloproteinase 7 (matrilysin) as examined by fluorescence (2000), J. Biochem., 128, 363-369.
[Oneda 2000] Oneda, H.; Inouye, K. Effects of dimethyl sulfoxide, temperature, and sodium chloride on the activity of human matrix metalloproteinase 7 (matrilysin) (2000), J. Biochem., 128, 785-791.
[Oneda 2001] Oneda, H.; Inouye, K. Interactions of human matrix metalloproteinase 7 (matrilysin) with the inhibitors thiorphan and R-94138 (2001), J. Biochem., 129, 429-435.
[Oneda 2003] Oneda, H.; Shiihara, M.; Inouye, K. Inhibitory effects of green tea catechins on the activity of human matrix metalloproteinase 7 (Matrilysin) (2003), J. Biochem., 133, 571-576.
[Yu 2000] Yu, W.H.; Woessner, J.F.Jr. Heparan sulfate proteoglycans as extracellular docking molecules for matrilysin (matrix metalloproteinase 7) (2000), J. Biol. Chem., 275, 4183-4191.
[Agnihotri 2001] Agnihotri, R.; Crawford, H.C.; Haro, H.; Matrisian, L.M.; Havrda, M.C.; Liaw, L. Osteopontin, a novel substrate for matrix metalloproteinase-3 (stromelysin-1) and matrix metalloproteinase-7 (matrilysin) (2001), J. Biol. Chem., 276, 28261-28267.
[Cheng 2000] Cheng, M.; De, B.; Pikul, S.; Almstead, N.G.; Natchus, M.G.; Anastasio, M.V.; McPhail, S.J.; Snider, C.E.; Taiwo, Y.O.; Chen, L.; Dunaway, C.M.; Gu, F.; Dowty, M.E.; Mieling, G.E.; Janusz, M.J.; Wang-Weigand, S. Design and synthesis of piperazine-based matrix metalloproteinase inhibitors (2000), J. Med. Chem., 43, 369-380.
[Mochizuki 2004] Mochizuki, S.; Shimoda, M.; Shiomi, T.; Fujii, Y.; Okada, Y. ADAM28 is activated by MMP-7 (matrilysin-1) and cleaves insulin-like growth factor binding protein-3 (2004), Biochem. Biophys. Res. Commun., 315, 79-84.
[Muta 2005] Muta, Y.; Oneda, H.; Inouye, K. Anomalous pH-dependence of the activity of human matrilysin (matrix metalloproteinase-7) as revealed by nitration and amination of its tyrosine residues (2005), Biochem. J., 386, 263-270.
[Muta 2004a] Muta, Y.; Oneda, H.; Inouye, K. Inhibitory effects of alcohols on the activity of human matrix metalloproteinase 7 (matrilysin) (2004), Biosci. Biotechnol. Biochem., 68, 2649-2652.
[Wang 2006] Wang, F.; Reierstad, S.; Fishman, D.A. Matrilysin over-expression in MCF-7 cells enhances cellular invasiveness and pro-gelatinase activation (2006), Cancer Lett., 236, 292-301.
[Miyamoto 2004] Miyamoto, S.; Yano, K.; Sugimoto, S.; Ishii, G.; Hasebe, T.; Endoh, Y.; Kodama, K.; Goya, M.; Chiba, T.; Ochiai, A. Matrix metalloproteinase-7 facilitates insulin-like growth factor bioavailability through its proteinase activity on insulin-like growth factor binding protein 3 (2004), Cancer Res., 64, 665-671.
[Harrell 2005] Harrell, P.C.; McCawley, L.J.; Fingleton, B.; McIntyre, J.O.; Matrisian, L.M. Proliferative effects of apical, but not basal, matrix metalloproteinase-7 activity in polarized MDCK cells (2005), Exp. Cell Res., 303, 308-320.
[Riccioli 2005] Riccioli, A.; Dal Secco, V.; De Cesaris, P.; Starace, D.; Gandini, L.; Lenzi, A.; Dondero, F.; Padula, F.; Filippini, A.; Ziparo, E. Presence of membrane and soluble forms of Fas ligand and of matrilysin (MMP-7) activity in normal and abnormal human semen (2005), Hum. Reprod., 20, 2814-2820.
[Muta 2004b] Muta, Y.; Oyama, S.; Umezawa, T.; Shimada, M.; Inouye, K. Inhibitory effects of lignans on the activity of human matrix metalloproteinase 7 (matrilysin) (2004), J. Agric. Food Chem., 52, 5888-5894.
[Yamamoto 2006] Yamamoto, K.; Higashi, S.; Kioi, M.; Tsunezumi, J.; Honke, K.; Miyazaki, K. Binding of active matrilysin to cell surface cholesterol sulfate is essential for its membrane-associated proteolytic action and induction of homotypic cell adhesion (2006), J. Biol. Chem., 281, 9170-9180.
[Tan 2005] Tan, X.; Egami, H.; Abe, M.; Nozawa, F.; Hirota, M.; Ogawa, M. Involvement of MMP-7 in invasion of pancreatic cancer cells through activation of the EGFR mediated MEK-ERK signal transduction pathway (2005), J. Clin. Pathol., 58, 1242-1248.
[Nemori 2005] Nemori, R.; Yamamoto, M.; Kataoka, F.; Hashimoto, G.; Arakatsu, H.; Shiomi, T.; Okada, Y. Development of in situ zymography to localize active matrix metalloproteinase-7 (matrilysin-1) (2005), J. Histochem. Cytochem., 53, 1227-1234.
[Bilousova 2006] Bilousova, T.V.; Rusakov, D.A.; Ethell, D.W.; Ethell, I.M. Matrix metalloproteinase-7 disrupts dendritic spines in hippocampal neurons through NMDA receptor activation (2006), J. Neurochem., 97, 44-56.
[Shiomi 2005] Shiomi, T.; Inoki, I.; Kataoka, F.; Ohtsuka, T.; Hashimoto, G.; Nemori, R.; Okada, Y. Pericellular activation of proMMP-7 (promatrilysin-1) through interaction with CD151 (2005), Lab. Invest., 85, 1489-1506.
[Salmela 2004] Salmela, M.T.; Pender, S.L.; Karjalainen-Lindsberg, M.L.; Puolakkainen, P.; Macdonald, T.T.; Saarialho-Kere, U. Collagenase-1 (MMP-1), matrilysin-1 (MMP-7), and stromelysin-2 (MMP-10) are expressed by migrating enterocytes during intestinal wound healing (2004), Scand. J. Gastroenterol., 39, 1095-1104.
[Kawasaki 2007] Kawasaki, K.; Kawakami, T.; Watabe, H.; Itoh, F.; Mizoguchi, M.; Soma, Y. Expression of matrilysin (matrix metalloproteinase-7) in primary cutaneous and metastatic melanoma (2007), Br. J. Dermatol., 156, 613-619.
[Gershtein 2007] Gershtein, E.S.; Korotkova, E.A.; Shcherbakov, A.M.; Prorokov, V.V.; Golovkov, D.A.; Kushlinskii, N.E. Matrix metalloproteinases 7 and 9 and their types 1 and 4 tissue inhibitors in tumors and plasma of patients with colorectal cancer (2007), Bull. Exp. Biol. Med., 143, 459-462.
[Remy 2006] Remy, L.; Trespeuch, C.; Bachy, S.; Scoazec, J.Y.; Rousselle, P. Matrilysin 1 influences colon carcinoma cell migration by cleavage of the laminin-5 beta3 chain (2006), Cancer Res., 66, 11228-11237.
[Lynch 2007] Lynch, C.C.; Vargo-Gogola, T.; Martin, M.D.; Fingleton, B.; Crawford, H.C.; Matrisian, L.M. Matrix metalloproteinase 7 mediates mammary epithelial cell tumorigenesis through the ErbB4 receptor (2007), Cancer Res., 67, 6760-6767.
[Miyamoto 2007] Miyamoto, S.; Nakamura, M.; Yano, K.; Ishii, G.; Hasebe, T.; Endoh, Y.; Sangai, T.; Maeda, H.; Shi-Chuang, Z.; Chiba, T.; Ochiai, A. Matrix metalloproteinase-7 triggers the matricrine action of insulin-like growth factor-II via proteinase activity on insulin-like growth factor binding protein 2 in the extracellular matrix (2007), Cancer Sci., 98, 685-691.
[Berton 2007] Berton, A.; Selvais, C.; Lemoine, P.; Henriet, P.; Courtoy, P.J.; Marbaix, E.; Emonard, H. Binding of matrilysin-1 to human epithelial cells promotes its activity (2007), Cell. Mol. Life Sci., 64, 610-620.
[Miyata 2006] Miyata, Y.; Iwata, T.; Ohba, K.; Kanda, S.; Nishikido, M.; Kanetake, H. Expression of matrix metalloproteinase-7 on cancer cells and tissue endothelial cells in renal cell carcinoma: prognostic implications and clinical significance for invasion and metastasis (2006), Clin. Cancer Res., 12, 6998-7003.
[Kirimlioglu 2006] Kirimlioglu, H.; Kirimlioglu, V.; Yilmaz, S.; Sagir, V.; Coban, S.; Turkmen, E.; Hilmioglu, F. Role of matrix metalloproteinase-7 in colorectal adenomas (2006), Digest. Dis. Sci., 51, 2068-2072.
[Gorodeski 2007] Gorodeski, G.I. Estrogen decrease in tight junctional resistance involves matrix-metalloproteinase-7-mediated remodeling of occludin (2007), Endocrinology, 148, 218-231.
[Ganguly 2007] Ganguly, B.; Banerjee, J.; Elegbede, A.I.; Klocke, D.J.; Mallik, S.; Srivastava, D.K. Intrinsic selectivity in binding of matrix metalloproteinase-7 to differently charged lipid membranes (2007), FEBS Lett., 581, 5723-5726.
[McCaig 2006] McCaig, C.; Duval, C.; Hemers, E.; Steele, I.; Pritchard, D.M.; Przemeck, S.; Dimaline, R.; Ahmed, S.; Bodger, K.; Kerrigan, D.D.; Wang, T.C.; Dockray, G.J.; Varro, A. The role of matrix metalloproteinase-7 in redefining the gastric microenvironment in response to Helicobacter pylori (2006), Gastroenterology, 130, 1754-1763.
[Patraki 2008] Patraki, E.; Cardillo, M.R. Quantitative immunohistochemical analysis of matrilysin 1 (MMP-7) in various renal cell carcinoma subtypes (2008), Int. J. Immunopathol. Pharmacol., 20, 697-705.
[Liu 2007] Liu, D.; Nakano, J.; Ishikawa, S.; Yokomise, H.; Ueno, M.; Kadota, K.; Urushihara, M.; Huang, C.L. Overexpression of matrix metalloproteinase-7 (MMP-7) correlates with tumor proliferation, and a poor prognosis in non-small cell lung cancer (2007), Lung Cancer, 58, 384-391.
[Sier 2008] Sier, C.F.; Hawinkels, L.J.; Zijlmans, H.J.; Zuidwijk, K.; de Jonge-Muller, E.S.; Ferreira, V.; Hanemaaijer, R.; Mulder-Stapel, A.A.; Kenter, G.G.; Verspaget, H.W.; Gorter, A. Endothelium specific matrilysin (MMP-7) expression in human cancers (2008), Matrix Biol., 27, 267-271.
[Rome 2007] Rome, C.; Arsaut, J.; Taris, C.; Couillaud, F.; Loiseau, H. MMP-7 (matrilysin) expression in human brain tumors (2007), Mol. Carcinog., 46, 446-452.
[Szklarczyk 2007] Szklarczyk, A.; Conant, K.; Owens, D.F.; Ravin, R.; McKay, R.D.; Gerfen, C. Matrix metalloproteinase-7 modulates synaptic vesicle recycling and induces atrophy of neuronal synapses (2007), Neuroscience, 149, 87-98.
[Ito 2007] Ito, T.K.; Ishii, G.; Chiba, H.; Ochiai, A. The VEGF angiogenic switch of fibroblasts is regulated by MMP-7 from cancer cells (2007), Oncogene, 26, 7194-7203.
[Ichikawa 2006] Ichikawa, Y.; Ishikawa, T.; Momiyama, N.; Kamiyama, M.; Sakurada, H.; Matsuyama, R.; Hasegawa, S.; Chishima, T.; Hamaguchi, Y.; Fujii, S.; Saito, S.; Kubota, K.; Hasegawa, S.; Ike, H.; Oki, S.; Shimada, H. Matrilysin (MMP-7) degrades VE-cadherin and accelerates accumulation of beta-catenin in the nucleus of human umbilical vein endothelial cells (2006), Oncol. Rep., 15, 311-315.
[Ou 2006] Ou, L.; Ma, J.; Zheng, X.; Chen, X.; Li, G.; Wu, H. The expression and refolding of isotopically labeled recombinant matrilysin for NMR studies (2006), Protein Expr. Purif., 47, 367-373.
[Nishihara 2008] Nishihara, S.; Someya, A.; Yonemoto, H.; Ota, A.; Itoh, S.; Nagaoka, I.; Takeda, S. Evaluation of the expression and enzyme activity of matrix metalloproteinase-7 in fetal membranes during premature rupture of membranes at term in humans (2008), Reprod. Sci., 15, 156-165.
[Martinez-Fernandez 2009] Martinez-Fernandez, A.; Garcia-Albeniz, X.; Pineda, E.; Visa, L.; Gallego, R.; Codony-Servat, J.; Auge, J.M.; Longaron, R.; Gascon, P.; Lacy, A.; Castells, A.; Maurel, J. Serum matrilysin levels predict outcome in curatively resected colorectal cancer patients (2009), Ann. Surg. Oncol., 16, 1412-1420.
[Yokoyama 2008] Yokoyama, Y.; Gruenebach, F.; Schmidt, S.M.; Heine, A.; Haentschel, M.; Stevanovic, S.; Rammensee, H.G.; Brossart, P. Matrilysin (MMP-7) is a novel broadly expressed tumor antigen recognized by antigen-specific T cells (2008), Clin. Cancer Res., 14, 5503-5511.
[Tsunezumi 2008] Tsunezumi, J.; Yamamoto, K.; Higashi, S.; Miyazaki, K. Matrilysin (matrix metalloprotease-7) cleaves membrane-bound annexin II and enhances binding of tissue-type plasminogen activator to cancer cell surfaces (2008), FEBS J., 275, 4810-4823.
[Beeghly-Fadiel 2009] Beeghly-Fadiel, A.; Shu, X.O.; Long, J.; Li, C.; Cai, Q.; Cai, H.; Gao, Y.T.; Zheng, W. Genetic polymorphisms in the MMP-7 gene and breast cancer survival (2009), Int. J. Cancer, 124, 208-214.
[Tsunezumi 2009] Tsunezumi, J.; Higashi, S.; Miyazaki, K. Matrilysin (MMP-7) cleaves C-type lectin domain family 3 member A (CLEC3A) on tumor cell surface and modulates its cell adhesion activity (2009), J. Cell. Biochem., 106, 693-702.
[Liu 2008a] Liu, H.; Huang, J.; Wu, B.; Zhou, Y.; Zhu, J.; Zhang, T. Matrilysin inhibits proliferation and modulates sensitivity of lung cancer cells to FasL-mediated apoptosis (2008), Med. Oncol., 25, 419-430.
[Liu 2008b] Liu, H.; Zhang, T.; Wu, B.; Huang, J.; Zhou, Y.; Zhu, J. Chronic exposure to exogenous matrilysin induces chemoresistance and enhances Bcl-2 expression in A549 lung adenocarcinoma cells (2008), Mol. Biol. Rep., 36, 2099-2109.
[Goswami 2009] Goswami, S.; Angkasekwinai, P.; Shan, M.; Greenlee, K.J.; Barranco, W.T.; Polikepahad, S.; Seryshev, A.; Song, L.Z.; Redding, D.; Singh, B.; Sur, S.; Woodruff, P.; Dong, C.; Corry, D.B.; Kheradmand, F. Divergent functions for airway epithelial matrix metalloproteinase 7 and retinoic acid in experimental asthma (2009), Nat. Immunol., 10, 496-503.
[Dilek 2008] Dilek, F.H.; Topak, N.; Aktepe, F.; Sahin, O.; Tuerel, K.S.; Sahin, D.A.; Dilek, O.N. E-cadherin, beta-catenin adhesion complex and relation to matrilysin expression in pT3 rectosigmoid cancers (2008), Pathol. Res. Pract., 204, 809-815.
[Dunn 2009] Dunn, K.M.; Lee, P.K.; Wilson, C.M.; Iida, J.; Wasiluk, K.R.; Hugger, M.; McCarthy, J.B. Inhibition of hyaluronan synthases decreases matrix metalloproteinase-7 (MMP-7) expression and activity (2009), Surgery, 145, 322-329.
[Gomes 2009] Gomes, E.G.; Juca, M.J.; de Menezes, H.L.; Nunes, B.L.; Costa, H.; Lima, F.d.e..O.; Matos, D. Correlation between the immunohistochemical expressions of MMP-1, MMP-7 and VEGF and prognostic factors in colorectal adenocarcinoma (2009), Acta Cir. Bras., 24, 303-310.
[Luukkaa 2010] Luukkaa, H.; Klemi, P.; Hirsimaeki, P.; Vahlberg, T.; Kivisaari, A.; Kaehaeri, V.M.; Grenman, R. Matrix metalloproteinase (MMP)-7 in salivary gland cancer (2010), Acta Oncol., 49, 85-90.
[Wang 2009a] Wang, X.Y.; Demelash, A.; Kim, H.; Jensen-Taubman, S.; Dakir, e.l..H.; Ozbun, L.; Birrer, M.J.; Linnoila, R.I. Matrilysin-1 mediates bronchiolization of alveoli, a potential premalignant change in lung cancer (2009), Am. J. Pathol., 175, 592-604.
[Park 2010] Park, H.I.; Lee, S.; Ullah, A.; Cao, Q.; Sang, Q.X. Effects of detergents on catalytic activity of human endometase/matrilysin 2, a putative cancer biomarker (2010), Anal. Biochem., 396, 262-268.
[Maruta 2009] Maruta, S.; Sakai, H.; Kanda, S.; Hayashi, T.; Kanetake, H.; Miyata, Y. E1AF expression is associated with extra-prostatic growth and matrix metalloproteinase-7 expression in prostate cancer (2009), APMIS, 117, 791-796.
[Ulmer 2010] Ulmer, T.A.; Keeler, V.; Andre, S.; Gabius, H.J.; Loh, L.; Laferte, S. The tumor-associated antigen 90K/Mac-2-binding protein secreted by human colon carcinoma cells enhances extracellular levels of promatrilysin and is a novel substrate of matrix metalloproteinases-2, -7 (matrilysin) and -9: Implications of proteolytic clea (2010), Biochim. Biophys. Acta, 1800, 336-343.
[Zhao 2009] Zhao, C.; Bu, X.; Zhang, N.; Wang, W. Downregulation of SFRP5 expression and its inverse correlation with those of MMP-7 and MT1-MMP in gastric cancer (2009), BMC Cancer, 9, 224.
[Leelawat 2009] Leelawat, K.; Sakchinabut, S.; Narong, S.; Wannaprasert, J. Detection of serum MMP-7 and MMP-9 in cholangiocarcinoma patients: evaluation of diagnostic accuracy (2009), BMC Gastroenterol., 9, 30-38.
[Hartmann-Petersen 2009] Hartmann-Petersen, S.; Tammi, R.H.; Tammi, M.I.; Kosma, V.M. Depletion of cell surface CD44 in nonmelanoma skin tumours is associated with increased expression of matrix metalloproteinase 7 (2009), Br. J. Dermatol., 160, 1251-1257.
[Takai 2009] Takai, T.; Kanaoka, S.; Yoshida, K.; Hamaya, Y.; Ikuma, M.; Miura, N.; Sugimura, H.; Kajimura, M.; Hishida, A. Fecal cyclooxygenase 2 plus matrix metalloproteinase 7 mRNA assays as a marker for colorectal cancer screening (2009), Cancer Epidemiol. Biomarkers Prev., 18, 1888-1893.
[Yue 2009] Yue, W.; Sun, Q.; Landreneau, R.; Wu, C.; Siegfried, J.M.; Yu, J.; Zhang, L. Fibulin-5 suppresses lung cancer invasion by inhibiting matrix metalloproteinase-7 expression (2009), Cancer Res., 69, 6339-6346.
[Thiolloy 2009] Thiolloy, S.; Halpern, J.; Holt, G.E.; Schwartz, H.S.; Mundy, G.R.; Matrisian, L.M.; Lynch, C.C. Osteoclast-derived matrix metalloproteinase-7, but not matrix metalloproteinase-9, contributes to tumor-induced osteolysis (2009), Cancer Res., 69, 6747-6755.
[Adachi 2009] Adachi, Y.; Li, R.; Yamamoto, H.; Min, Y.; Piao, W.; Wang, Y.; Imsumran, A.; Li, H.; Arimura, Y.; Lee, C.T.; Imai, K.; Carbone, D.P.; Shinomura, Y. Insulin-like growth factor-I receptor blockade reduces the invasiveness of gastrointestinal cancers via blocking production of matrilysin (2009), Carcinogenesis, 30, 1305-1313.
[Williams 2010] Williams, H.; Johnson, J.L.; Jackson, C.L.; White, S.J.; George, S.J. MMP-7 mediates cleavage of N-cadherin and promotes smooth muscle cell apoptosis (2010), Cardiovasc. Res., 87, 137-146.
[Shi 2009] Shi, M.D.; Lin, H.H.; Chiang, T.A.; Tsai, L.Y.; Tsai, S.M.; Lee, Y.C.; Chen, J.H. Andrographolide could inhibit human colorectal carcinoma Lovo cells migration and invasion via down-regulation of MMP-7 expression (2009), Chem. Biol. Interact., 180, 344-352.
[Yi 2010] Yi, Y.C.; Chou, P.T.; Chen, L.Y.; Kuo, W.H.; Ho, E.S.; Han, C.P.; Yang, S.F. Matrix metalloproteinase-7 (MMP-7) polymorphism is a risk factor for endometrial cancer susceptibility (2010), Clin. Chem. Lab. Med., 48, 337-344.
[Anand 2009] Anand, S.P.; Selvaraj, P. Effect of 1, 25 dihydroxyvitamin D(3) on matrix metalloproteinases MMP-7, MMP-9 and the inhibitor TIMP-1 in pulmonary tuberculosis (2009), Clin. Immunol., 133, 126-131.
[Ban 2010] Ban, C.R.; Twigg, S.M.; Franjic, B.; Brooks, B.A.; Celermajer, D.; Yue, D.K.; McLennan, S.V. Serum MMP-7 is increased in diabetic renal disease and diabetic diastolic dysfunction (2010), Diabetes Res. Clin. Pract., 87, 335-341.
[Yeh 2010] Yeh, Y.C.; Sheu, B.S.; Cheng, H.C.; Wang, Y.L.; Yang, H.B.; Wu, J.J. Elevated serum matrix metalloproteinase-3 and -7 in H. pylori-related gastric cancer can be biomarkers correlating with a poor survival (2010), Digest. Dis. Sci., 55, 1649-1657.
[Achyut 2009] Achyut, B.R.; Ghoshal, U.C.; Moorchung, N.; Mittal, B. Transforming growth factor-B1 and matrix metalloproteinase-7 promoter variants induce risk for Helicobacter pylori-associated gastric precancerous lesions (2009), DNA Cell Biol., 28, 295-301.
[Galewska 2010] Galewska, Z.; Romanowicz, L.; Jaworski, S.; Ba?kowski, E. Matrix metalloproteinases, MMP-7 and MMP-26, in plasma and serum of control and preeclamptic umbilical cord blood (2010), Eur. J. Obstet. Gynecol. Reprod. Biol., 150, 152-156.
[Luukkaa 2009] Luukkaa, H.; Klemi, P.; Leivo, I.; Maekitie, A.A.; Irish, J.; Gilbert, R.; Perez-Ordonez, B.; Hirsimaeki, P.; Vahlberg, T.; Kivisaari, A.; Kaehaeri, V.M.; Grenman, R. Expression of matrix metalloproteinase-1, -7, -9, -13, Ki-67, and HER-2 in epithelial-myoepithelial salivary gland cancer (2009), Head Neck, 32, 1019-1027.
[Hung 2009] Hung, T.M.; Chang, S.C.; Yu, W.H.; Wang, Y.W.; Huang, C.; Lu, S.C.; Lee, P.H.; Chang, M.F. A novel nonsynonymous variant of matrix metalloproteinase-7 confers risk of liver cirrhosis (2009), Hepatology, 50, 1184-1193.
[Miyata 2009] Miyata, Y.; Sagara, Y.; Kanda, S.; Hayashi, T.; Kanetake, H. Phosphorylated hepatocyte growth factor receptor/c-Met is associated with tumor growth and prognosis in patients with bladder cancer: correlation with matrix metalloproteinase-2 and -7 and E-cadherin (2009), Hum. Pathol., 40, 496-504.
[Matsuzaki 2010] Matsuzaki, S.; Maleysson, E.; Darcha, C. Analysis of matrix metalloproteinase-7 expression in eutopic and ectopic endometrium samples from patients with different forms of endometriosis (2010), Hum. Reprod., 25, 742-750.
[Szarvas 2010] Szarvas, T.; Becker, M.; Vom Dorp, F.; Meschede, J.; Scherag, A.; Bankfalvi, A.; Reis, H.; Schmid, K.W.; Romics, I.; Ruebben, H.; Erguen, S. Elevated serum matrix metalloproteinase 7 levels predict poor prognosis after radical prostatectomy (2010), Int. J. Cancer, 128, 1486-1492.
[Ra 2009] Ra, H.J.; Harju-Baker, S.; Zhang, F.; Linhardt, R.J.; Wilson, C.L.; Parks, W.C. Control of promatrilysin (MMP7) activation and substrate-specific activity by sulfated glycosaminoglycans (2009), J. Biol. Chem., 284, 27924-27932.
[Ryu 2009] Ryu, H.Y.; Lee, J.; Yang, S.; Park, H.; Choi, S.; Jung, K.C.; Lee, S.T.; Seong, J.K.; Han, I.O.; Oh, E.S. Syndecan-2 functions as a docking receptor for pro-matrix metalloproteinase-7 in human colon cancer cells (2009), J. Biol. Chem., 284, 35692-35701.
[Wilson 2009] Wilson, C.L.; Schmidt, A.P.; Pirilae, E.; Valore, E.V.; Ferri, N.; Sorsa, T.; Ganz, T.; Parks, W.C. Differential processing of alpha- and beta-defensin precursors by matrix metalloproteinase-7 (MMP-7) (2009), J. Biol. Chem., 284, 8301-8311.
[Fang 2009] Fang, Y.J.; Pan, Z.Z.; Li, L.R.; Lu, Z.H.; Zhang, L.Y.; Wan, D.S. MMP7 expression regulated by endocrine therapy in ERbeta-positive colon cancer cells (2009), J. Exp. Clin. Cancer Res., 28, 132.
[Rand 2009] Rand, L.; Green, J.A.; Saraiva, L.; Friedland, J.S.; Elkington, P.T. Matrix metalloproteinase-1 is regulated in tuberculosis by a p38 MAPK-dependent, p-aminosalicylic acid-sensitive signaling cascade (2009), J. Immunol., 182, 5865-5872.
[Kaner 2009] Kaner, R.J.; Santiago, F.; Crystal, R.G. Up-regulation of alveolar macrophage matrix metalloproteinases in HIV1(+) smokers with early emphysema (2009), J. Leukoc. Biol., 86, 913-922.
[Tilakaratne 2009] Tilakaratne, W.M.; Kobayashi, T.; Ida-Yonemochi, H.; Swelam, W.; Yamazaki, M.; Mikami, T.; Alvarado, C.G.; Shahidul, A.M.; Maruyama, S.; Cheng, J.; Saku, T. Matrix metalloproteinase 7 and perlecan in oral epithelial dysplasia and carcinoma in situ: an aid for histopathologic recognition of their cell proliferation centers (2009), J. Oral Pathol. Med., 38, 348-355.
[Zeldich 2010] Zeldich, E.; Koren, R.; Dard, M.; Weinberg, E.; Weinreb, M.; Nemcovsky, C.E. Enamel matrix derivative induces the expression of tissue inhibitor of matrix metalloproteinase-3 in human gingival fibroblasts via extracellular signal-regulated kinase (2010), J. Periodontal Res., 45, 200-206.
[Kitamura 2009] Kitamura, T.; Biyajima, K.; Aoki, M.; Oshima, M.; Taketo, M. Matrix metalloproteinase 7 is required for tumor formation, but dispensable for invasion and fibrosis in SMAD4-deficient intestinal adenocarcinomas (2009), Lab. Invest., 89, 98-105.
[Zohny 2009] Zohny, S.F.; Fayed, S.T. Clinical utility of circulating matrix metalloproteinase-7 (MMP-7), CC chemokine ligand 18 (CCL18) and CC chemokine ligand 11 (CCL11) as markers for diagnosis of epithelial ovarian cancer (2009), Med. Oncol., 27, 1246-1253.
[Scherer 2009] Scherer, R.L.; VanSaun, M.N.; McIntyre, J.O.; Matrisian, L.M. Optical imaging of matrix metalloproteinase-7 activity in vivo using a proteolytic nanobeacon (2009), Mol. Imaging, 7, 118-131.
[Ansell 2009] Ansell, A.; Jerhammar, F.; Ceder, R.; Grafstroem, R.; Grenman, R.; Roberg, K. Matrix metalloproteinase-7 and -13 expression associate to cisplatin resistance in head and neck cancer cell lines (2009), Oral Oncol., 45, 866-871.
[Souza Freitas 2009] Souza Freitas, V.; Ferreira de Araujo, C.R.; Alves, P.M.; de Souza, L.B.; Galvao, H.C.; de Almeida Freitas, R. Immunohistochemical expression of matrilysins (MMP-7 and MMP-26) in ameloblastomas and adenomatoid odontogenic tumors (2009), Oral Surg. Oral Med. Oral Pathol. Oral Radiol. Endod., 108, 417-424.
[Almendro 2009] Almendro, V.; Ametller, E.; Garcia-Recio, S.; Collazo, O.; Casas, I.; Auge, J.M.; Maurel, J.; Gascon, P. The role of MMP7 and its cross-talk with the FAS/FASL system during the acquisition of chemoresistance to oxaliplatin (2009), PLoS ONE, 4, e4728.
[Amir 2009] Amir, M.; Romano, S.; Goldman, S.; Shalev, E. Plexin-B1, glycodelin and MMP7 expression in the human fallopian tube and in the endometrium (2009), Reprod. Biol. Endocrinol., 7, 152.
[Koskensalo 2010] Koskensalo, S.; Mrena, J.; Wiksten, J.P.; Nordling, S.; Kokkola, A.; Hagstroem, J.; Haglund, C. MMP-7 overexpression is an independent prognostic marker in gastric cancer (2010), Tumour Biol., 31, 149-155.
[Oka 2009] Oka, T.; Yamamoto, H.; Sasaki, S.; Ii, M.; Hizaki, K.; Taniguchi, H.; Adachi, Y.; Imai, K.; Shinomura, Y. Overexpression of beta3/gamma2 chains of laminin-5 and MMP7 in biliary cancer (2009), World J. Gastroenterol., 15, 3865-3873.
[Ohtani 2009] Ohtani, H.; Maeda, N.; Murawaki, Y. Functional polymorphisms in the promoter regions of matrix metalloproteinase-2,-3,-7,-9 and TNF-alpha Genes, and the risk of colorectal neoplasm in Japanese (2009), Yonago Acta Med., 52, 47-56.
[Choi 2012] Choi, S.; Kim, J.Y.; Park, J.H.; Lee, S.T.; Han, I.O.; Oh, E.S. The matrix metalloproteinase-7 regulates the extracellular shedding of syndecan-2 from colon cancer cells (2012), Biochem. Biophys. Res. Commun., 417, 1260-1264.
[Heinz 2011] Heinz, A.; Taddese, S.; Sippl, W.; Neubert, R.H.; Schmelzer, C.E. Insights into the degradation of human elastin by matrilysin-1 (2011), Biochimie, 93, 187-194.
[Muta 2010] Muta, Y.; Yasui, N.; Matsumiya, Y.; Kubo, M.; Inouye, K. Expression in Escherichia coli, refolding, and purification of the recombinant mature form of human matrix metalloproteinase 7 (MMP-7) (2010), Biosci. Biotechnol. Biochem., 74, 2515-2517.
[Miyake 2011] Miyake, T.; Yasukawa, K.; Inouye, K. Analysis of the mechanism of inhibition of human matrix metalloproteinase 7 (MMP-7) activity by green tea catechins (2011), Biosci. Biotechnol. Biochem., 75, 1564-1569.
[Muta 2011] Muta, Y.; Inouye, K. Tyr219 of human matrix metalloproteinase 7 is not critical for catalytic activity, but is involved in the broad pH-dependence of the activity (2011), J. Biochem., 150, 183-188.
[Yamamoto 2010] Yamamoto, K.; Miyazaki, K.; Higashi, S. Cholesterol sulfate alters substrate preference of matrix metalloproteinase-7 and promotes degradations of pericellular laminin-332 and fibronectin (2010), J. Biol. Chem., 285, 28862-28873.
[Rath 2010] Rath, T.; Roderfeld, M.; Halwe, J.M.; Tschuschner, A.; Roeb, E.; Graf, J. Cellular sources of MMP-7, MMP-13 and MMP-28 in ulcerative colitis (2010), Scand. J. Gastroenterol., 45, 1186-1196.
[Samukange 2014] Samukange, V.; Yasukawa, K.; Inouye, K. Effects of heparin and cholesterol sulfate on the activity and stability of human matrix metalloproteinase 7 (2014), Biosci. Biotechnol. Biochem., 78, 41-48.
[Liu 2013] Liu, Y.; Tan, H.; Yan, H.; Song, X. Design, synthesis and biological evaluation Of 3,9-diazatetraasteranes as novel matrilysin inhibitors (2013), Chem. Biol. Drug Des., 82, 567-578.
[Keles 2014] Keles, D.; Arslan, B.; Terzi, C.; Tekmen, I.; Dursun, E.; Altungoz, O.; Oktay, G. Expression and activity levels of matrix metalloproteinase-7 and in situ localization of caseinolytic activity in colorectal cancer (2014), Clin. Biochem., 47, 1265-1271.
[Yamamoto 2014] Yamamoto, K.; Miyazaki, K.; Higashi, S. Pericellular proteolysis by matrix metalloproteinase-7 is differentially modulated by cholesterol sulfate, sulfatide, and cardiolipin (2014), FEBS J., 281, 3346-3356.
[Grindel 2014] Grindel, B.; Martinez, J.; Pennington, C.; Muldoon, M.; Stave, J.; Chung, L.; Farach-Carson, M. Matrilysin/matrix metalloproteinase-7(MMP7) cleavage of perlecan/HSPG2 creates a molecular switch to alter prostate cancer cell behavior (2014), Matrix Biol., 36, 64-76.
[Huang 2014] Huang, Y.; Yu, H.; Lei, H.; Xie, C.; Zhong, Y. Matrix metalloproteinase 7 is a useful marker for 5-fluorouracil-based adjuvant chemotherapy in stage II and stage III colorectal cancer patients (2014), Med. Oncol., 31, 824.
[Fuksiewicz 2015] Fuksiewicz, M.; Kotowicz, B.; Rutkowski, A.; Kowalska, M. The matrix metalloproteinase-7 and pro-enzyme of metalloproteinase-1 as a potential marker for patients with rectal cancer without distant metastasis (2015), Tumor Biol., 36, 3629-3635.
[Xiao 2016] Xiao, Z.; Chen, C.; Meng, T.; Zhang, W.; Zhou, Q. Resveratrol attenuates renal injury and fibrosis by inhibiting transforming growth factor-beta pathway on matrix metalloproteinase 7 (2016), Exp. Biol. Med. (Maywood), 241, 140-146 .
[Ishikawa 2017] Ishikawa, T.; Kimura, Y.; Hirano, H.; Higashi, S. Matrix metalloproteinase-7 induces homotypic tumor cell aggregation via proteolytic cleavage of the membrane-bound Kunitz-type inhibitor HAI-1 (2017), J. Biol. Chem., 292, 20769-20784 .
[Fu 2019] Fu, H.; Zhou, D.; Zhu, H.; Liao, J.; Lin, L.; Hong, X.; Hou, F.F.; Liu, Y. Matrix metalloproteinase-7 protects against acute kidney injury by priming renal tubules for survival and regeneration (2019), Kidney Int., 95, 1167-1180 .
[Nukuda 2015] Nukuda, A.; Sasaki, C.; Ishihara, S.; Mizutani, T.; Nakamura, K.; Ayabe, T.; Kawabata, K.; Haga, H. Stiff substrates increase YAP-signaling-mediated matrix metalloproteinase-7 expression (2015), Oncogenesis, 4, e165 .
[Garalla 2018] Garalla, H.M.; Lertkowit, N.; Tiszlavicz, L.; Reisz, Z.; Holmberg, C.; Beynon, R.; Simpson, D.; Varga, A.; Kumar, J.D.; Dodd, S.; Pritchard, D.M.; Moore, A.R.; Rosztoczy, A.I.; Wittman, T.; Simpson, A.; Dockray, G.J.; Varro, A. Matrix metalloproteinase (MMP)-7 in Barrett's esophagus and esophageal adenocarcinoma expression, metabolism, and functional significance (2018), Physiol. Rep., 6, e13683 .
[Li 2015] Li, M.; Zhang, Y.; Tian, H.; Zheng, M.; Yang, M.; Fang, H.; Xie, Y.; Jin, J. Nitro-based selective inhibitors against matrix metalloproteinase-7 over matrix metalloproteinase-1 (2015), RSC Adv., 5, 104725-104732 .
[Jang 2019] Jang, B.; Yun, J.H.; Choi, S.; Park, J.; Shin, D.H.; Lee, S.T.; Lee, W.; Oh, E.S. Tyrosine 51 residue of the syndecan-2 extracellular domain is involved in the interaction with and activation of pro-matrix metalloproteinase-7 (2019), Sci. Rep., 9, 10625 .
[Prior 2015] Prior, S.H.; Fulcher, Y.G.; Koppisetti, R.K.; Jurkevich, A.; Van Doren, S.R. Charge-triggered membrane insertion of matrix metalloproteinase-7, supporter of innate immunity and tumors (2015), Structure, 23, 2099-2110 .